TLR4, MD-2, TIRAP, TOLLIP, PKR, MYD88, IRAK complex

Organism: Homo sapiens

Subunits
Toll-like receptor 4 (TLR4, UniProt O00206). Cooperates with LY96 and CD14 to mediate the innate immune response to bacterial lipopolysaccharide (LPS). Acts via MYD88, TIRAP and TRAF6, leading to NF-kappa-B activation, cytokine secretion and the inflammatory response
Lymphocyte antigen 96 (LY96, UniProt Q9Y6Y9). Binds bacterial lipopolysaccharide (LPS) (PubMed:17803912, PubMed:17569869). Cooperates with TLR4 in the innate immune response to bacterial lipopolysaccharide (LPS), and with TLR2 in the response to cell wall components from Gram-positive and Gram-negative bacteria (PubMed:11160242, PubMed:11593030). Enhances TLR4-dependent activation of NF-kappa-B (PubMed:10359581). Cells expressing both LY96 and TLR4, but not TLR4 alone, respond to LPS (PubMed:10359581).
Toll-interacting protein (TOLLIP, UniProt Q9H0E2). Component of the signaling pathway of IL-1 and Toll-like receptors. Inhibits cell activation by microbial products. Recruits IRAK1 to the IL-1 receptor complex. Inhibits IRAK1 phosphorylation and kinase activity (PubMed:11751856). Connects the ubiquitin pathway to autophagy by functioning as a ubiquitin-ATG8 family adapter and thus mediating autophagic clearance of ubiquitin conjugates. The TOLLIP-dependent selective autophagy pathway plays an important role in clearance of cytotoxic polyQ proteins aggregates (PubMed:25042851).
Interferon-induced, double-stranded RNA-activated protein kinase (EIF2AK2, UniProt P19525), EC 2.7.11.1; 2.7.10.2. Following activation by double-stranded RNA in the presence of ATP, the kinase becomes autophosphorylated and can catalyze the phosphorylation of the translation initiation factor EIF2S1, which leads to an inhibition of the initiation of protein synthesis. Double-stranded RNA is generated during the course of a viral infection
Myeloid differentiation primary response protein MyD88 (MYD88, UniProt Q99836). Adapter protein involved in the Toll-like receptor and IL-1 receptor signaling pathway in the innate immune response (PubMed:15361868, PubMed:18292575). Acts via IRAK1, IRAK2, IRF7 and TRAF6, leading to NF-kappa-B activation, cytokine secretion and the inflammatory response (PubMed:15361868, PubMed:24316379, PubMed:19506249). Increases IL-8 transcription (PubMed:9013863). Involved in IL-18-mediated signaling pathway. Activates IRF1 resulting in its rapid migration into the nucleus to mediate an efficient induction of IFN-beta, NOS2/INOS, and IL12A genes. MyD88-mediated signaling in intestinal epithelial cells is crucial for maintenance of gut homeostasis and controls the expression of the antimicrobial lectin REG3G in the small intestine (By similarity).
Interleukin-1 receptor-associated kinase 1 (IRAK1, UniProt P51617), EC 2.7.11.1. Serine/threonine-protein kinase that plays a critical role in initiating innate immune response against foreign pathogens. Involved in Toll-like receptor (TLR) and IL-1R signaling pathways. Is rapidly recruited by MYD88 to the receptor-signaling complex upon TLR activation. Association with MYD88 leads to IRAK1 phosphorylation by IRAK4 and subsequent autophosphorylation and kinase activation. Phosphorylates E3 ubiquitin ligases Pellino proteins (PELI1, PELI2 and PELI3) to promote pellino-mediated polyubiquitination of IRAK1. Then, the ubiquitin-binding domain of IKBKG/NEMO binds to polyubiquitinated IRAK1 bringing together the IRAK1-MAP3K7/TAK1-TRAF6 complex and the NEMO-IKKA-IKKB complex. In turn, MAP3K7/TAK1 activates IKKs (CHUK/IKKA and IKBKB/IKKB) leading to NF-kappa-B nuclear translocation and activation. Alternatively, phosphorylates TIRAP to promote its ubiquitination and subsequent degradation. Phosphorylates the interferon regulatory factor 7 (IRF7) to induce its activation and translocation to the nucleus, resulting in transcriptional activation of type I IFN genes, which drive the cell in an antiviral state. When sumoylated, translocates to the nucleus and phosphorylates STAT3.
Toll/interleukin-1 receptor domain-containing adapter protein (TIRAP, UniProt P58753). Adapter involved in TLR2 and TLR4 signaling pathways in the innate immune response. Acts via IRAK2 and TRAF-6, leading to the activation of NF-kappa-B, MAPK1, MAPK3 and JNK, and resulting in cytokine secretion and the inflammatory response. Positively regulates the production of TNF-alpha and interleukin-6.

Regulation
Monocyte differentiation antigen CD14 activates (+) TLR4, MD-2, TIRAP, TOLLIP, PKR, MYD88, IRAK complex
TLR4, MD-2, TIRAP, TOLLIP, PKR, MYD88, IRAK complex activates (+) TNF receptor-associated factor 6